Reaction: acetyl-CoA + neamine = N3'-Acetylneamine + CoA
Not balanced or not checked.

The same reaction in each source database:
- SABIO-RK: Acetyl-CoA + Neamine = Coenzyme A + N3'-Acetylneamine

Names: gentamicin 3-N-acetyltransferase
EC numbers: 2.3.1.60 (gentamicin 3-N-acetyltransferase)
Source identifiers: SABIO-RK 11461
MetaNetX MNXR130517
